Organism: Oceanospirillum sp. MED92
Source: RegPrecise 3
Regulator type: Transcription factor
Regulation mode: activator
Size: 1 genes in 1 operons
Method: comparative genomics reconstruction; positions are relative to the first gene's start codon

Regulated operons:
- czcD. Site: ACCCTATAGCTACTACAGGGT at -59 (score 6.5). Genes: czcD (MED92_00235): Co/Zn/Cd efflux protein.

Regulon: CadR-PbrR regulon
Biological process: Lead resistance; Cadmium resistance
Effector: Lead ion, (Pb2+); Cadmium, ion (Cd2+)
Regulator family: MerR
Regulator locus tag: MED92_00240
Regulog: CadR-PbrR - Oceanospirillales/Alteromonadales
